LINC01602 (Homo sapiens): relations recorded in Comparative Toxicogenomics Database

LINC01602 is affected by S-(1,2-dichlorovinyl)-L-cysteine [PMID 35811015]; lipopolysaccharide [PMID 35811015]; paracetamol [PMID 22230336].